MNXR204303: reaction in the MetaNetX namespace

Reaction: alpha-D-galactose + (3R,4S,5S,6R)-2-{[(4E)-2-amino-3-hydroxyoctadec-4-en-1-yl]oxy}-6-(hydroxymethyl)oxane-3,4,5-triol = Lactosylceramide (d18:1/12:0) + H2O
Not balanced or not checked.
Compounds:
- alpha-D-galactose (MNXM1364486; chebi:28061), C6H12O6, charge 0, SMILES OC[C@H]1O[C@H](O)[C@H](O)[C@@H](O)[C@H]1O
- (3R,4S,5S,6R)-2-{[(4E)-2-amino-3-hydroxyoctadec-4-en-1-yl]oxy}-6-(hydroxymethyl)oxane-3,4,5-triol (MNXM1371888; chebi:185325), C24H47NO7, charge 0, SMILES CCCCCCCCCCCCC/C=C/C(O)C(N)COC1O[C@H](CO)[C@@H](O)[C@H](O)[C@H]1O
- Lactosylceramide (d18:1/12:0) (MNXM1370435; chebi:89446), C42H79NO13, charge 0, SMILES CCCCCCCCCCCCC/C=C/[C@@H](O)[C@H](CO[C@@H]1O[C@H](CO)[C@@H](O[C@@H]2O[C@H](CO)[C@H](O)[C@H](O)[C@H]2O)[C@H](O)C1O)NC(=O)CCCCCCCCCCC
- H2O (WATER; mnx:WATER), H2O, charge 0, SMILES [H]O[H]

The same reaction in each source database:
- VMH BGBGCGH: Water + beta-D-Galactosyl-1,4-beta-D-glucosylceramide => D-Galactose + D-glucosyl-N-acylsphingosine
